CCL20: innate immunity interactions
Curated in InnateDB. Organism: Homo sapiens.

- CCL20 interacts with CCR6 (physical association). saturation binding, B cell, Burkitt lymphoma cell line, PMID 9169459
- CCL20 interacts with Cxcr3 (physical association). competition binding, pre-B cell, PMID 10556837
- Cleavage reaction involving CTSB and CCL20 (cleavage; CTSB as enzyme, CCL20 as enzyme target; CCL20 dna). protease assay, PMID 16709808
- Cleavage reaction involving CTSB and CCL20 (protein cleavage; CTSB as enzyme, CCL20 as enzyme target). protease assay, PMID 16709808
- Cleavage reaction involving CTSD and CCL20 (cleavage; CTSD as enzyme, CCL20 as enzyme target). protease assay, PMID 16709808
- Cleavage reaction involving CTSD and CCL20 (protein cleavage; CTSD as enzyme, CCL20 as enzyme target). protease assay, PMID 16709808
- Complex of 3 interactors (transcriptional regulation; CCL20 dna). genetic interference, colonic adenocarcinoma cell, PMID 11254498
- NFKB1 interacts with CCL20 (transcriptional regulation; CCL20 dna). electrophoretic mobility shift assay, monocyte, PMID 18089854; rna interference, monocyte, histiocytic lymphoma cell, PMID 18089854
- VCAN interacts with CCL20 (physical association). solid phase assay, PMID 11083865